Reaction: UDP-N-acetyl-alpha-D-glucosamine + H2O = UDP-alpha-D-glucosamine + acetate
Mass and charge balanced.
Compounds:
- UDP-N-acetyl-alpha-D-glucosamine (MNXM1104529; chebi:57705), C17H25N3O17P2, charge -2, SMILES CC(=O)N[C@H]1[C@@H](OP(=O)([O-])OP(=O)([O-])OC[C@H]2O[C@@H](N3C=CC(=O)NC3=O)[C@H](O)[C@@H]2O)O[C@H](CO)[C@@H](O)[C@@H]1O
- H2O (WATER; mnx:WATER), H2O, charge 0, SMILES [H]O[H]
- UDP-alpha-D-glucosamine (MNXM1104814; chebi:78718), C15H24N3O16P2, charge -1, SMILES [NH3+][C@H]1[C@@H](OP(=O)([O-])OP(=O)([O-])OC[C@H]2O[C@@H](N3C=CC(=O)NC3=O)[C@H](O)[C@@H]2O)O[C@H](CO)[C@@H](O)[C@@H]1O
- acetate (MNXM26; chebi:30089), C2H3O2, charge -1, SMILES CC(=O)[O-]

The same reaction in each source database:
- SABIO-RK: H2O + UDP-N-acetyl-D-glucosamine = Acetate + UDPglucosamine

Names: UDP-3-O-acyl-N-acetylglucosamine deacetylase
EC numbers: 3.5.1.108 (UDP-3-O-acyl-N-acetylglucosamine deacetylase)
Source identifiers: SABIO-RK 15920
MetaNetX MNXR195282
